Inositol oxygenase (gene MIOX, UniProt Q9UGB7, HMDBP00840, locus 22q13.3); also called Aldehyde reductase-like 6, Kidney-specific protein 32, MI oxygenase, Myo-inositol oxygenase, Renal-specific oxidoreductase, SubName: Myo-inositol oxygenase, SubName: Myo-inositol oxygenase, isoform CRA_d

Organism: Homo sapiens
EC: 1.13.99.1
Location: Cytoplasm
General function: Involved in iron ion binding
Domains: DUF706 (PF05153)

Reactions
reaction R01184 (experimental data)

Pathways
Ascorbate and aldarate metabolism (map00053); Inositol phosphate metabolism (map00562); Inositol phosphate metabolism (map00562); myo-inositol degradation into D-glucuronate

Associated metabolites
Fe2+; myo-Inositol; D-Glucuronic acid; Oxygen; Water

Gene Ontology
Biological process: inositol catabolic process
Cellular component: cytoplasm; inclusion body
Component: cell part; intracellular part; cytoplasm
Function: ion binding; cation binding; metal ion binding; binding; catalytic activity; transition metal ion binding; oxidoreductase activity; iron ion binding; oxidoreductase activity, acting on single donors with incorporation of molecular oxygen; inositol oxygenase activity
Molecular function: NADP binding; aldo-keto reductase (NADP) activity; oxidoreductase activity, acting on NADH or NADPH; ferric iron binding; inositol oxygenase activity
Process: metabolic process; small molecule metabolic process; alcohol metabolic process; oxidation reduction; polyol metabolic process; inositol metabolic process; inositol catabolic process

References
PMID 14702039, PMID 15489334, PMID 10591208, PMID 15461802, PMID 10944187, PMID 15504367